Organism: Homo sapiens

Receptors in cell-cell communication lists:
1. CDON (Cell adhesion molecule-related/down-regulated by oncogenes): listed by EMBRACE (via LIANA), OmniPath ligrecextra
2. NEO1 (Neogenin): listed by EMBRACE (via LIANA), OmniPath ligrecextra

Ligand: TBC1D24
Protein name: TBC1 domain family member 24